Text mining of the figure suggests these Homo sapiens genes: SYK, MAVS, IRF3, IRF7, TNF, NLRP3, AIM2, GSDMD, CASP1

Caption: a) The cartoon depicts the recognition of pathogen-associated molecular patterns (PAMPs) or damage-associated molecular patterns (DAMPs) by pattern recognition receptors (PRRs) such as the Toll-like receptors (TLRs), NOD-like receptors (NLRs), C-type lectin receptors (CLRs), RIG-I–like receptors (RLRs), or the cGAS-STING axis, engaging NF-κB, MAPK, and interferon regulatory factor 3 (IRF3)–IRF7 activation for the transcription of pro-inflammatory cytokine genes [, , ]. Fungal ligands bind the CLR dectin 1 and signal through the dectin 1–SYK pathway to activate NF-kB signaling. TLR signaling through MYD88 activates the NF-kB pathway, whereas TRIF-dependent TLR signaling primarily involves IRF3 and IRF7 activation. The depiction is based on results from human and murine studies. b) Inflammasome sensors can interact directly with their target ligand or respond to a variety of physiological changes. This leads to the recruitment of apoptosis-associated speck-like protein containing a caspase activation and recruitment domain (ASC) and caspase 1 (CASP1) to form an inflammasome complex. CASP1 then undergoes proximity-induced autocatalytic cleavage to take on its active form. Activated CASP1 cleaves gasdermin D (GSDMD) to release the N-terminal domain, which oligomerizes in the plasma membrane and forms pores, thereby inducing cell death through pyroptosis. Activated CASP1 also cleaves pro–interleukin (IL)-1β and pro–IL-18 into their active forms, which are released through the GSDMD pores []. The depiction is based on results from human and murine studies. MAVS, mitochondria antiviral signaling; MDA5, melanoma differentiation-associated protein 5.
Paper: The ‘Cytokine Storm’: molecular mechanisms and therapeutic prospects. Rajendra Karki, et al. Trends Immunol. ;42(8):681-705. PMC9310545, F1
Pathway figure: Signaling pathways producing pro-inflammatory cytokines
